(S)-verapamil
Type: chemical
Organism: Homo sapiens
Identifier: CHEBI:77736

Targets:
(S)-verapamil (chemical) up-regulates the activity of ABCC1 by chemical activation. PMID 17646169